POLR3F (polymerase (RNA) III (DNA directed) polypeptide F, 39 kDa)
Signalling relations curated in SPIKE. Organism: Homo sapiens.

Member of: RNA Polymerase III Holoenzyme (complex)
Interacts with: PRP4K (IP) [PMID 16169070]; ERG28 (IP) [PMID 16169070]; RIF1 (Y2H) [PMID 17145710]; STC2 (IP) [PMID 16169070]; LRIF1 (Y2H) [PMID 16169070]; KAT5 (IP) [PMID 16169070]; WDR89 (Y2H) [PMID 16169070, 17145710]; ECI2 (IP) [PMID 16169070]; BRF1 (IP) [PMID 16713569]